PCSK7
Type: protein
Organism: Homo sapiens
Identifier: Q16549
Protein name: Proprotein convertase subtilisin/kexin type 7

Curated causal relations that act on it:
1. (-)-anisomycin (chemical) up-regulates PCSK7 by chemical activation.
  Evidence (PMID 16581040; Homo sapiens, brain): These results indicate that activation of p38 mapk by anisomycin induces ltd and subsequently occludes electrically induced ltd
2. SB-202190 (chemical) down-regulates PCSK7 by chemical inhibition.
  Evidence (PMID 9738669; Homo sapiens, monocyte): Sb202190, a selective inhibitor of p38 mitogen activated protein kinase, is a powerful regulator of lps-induced mrnas in monocytes.